Transferred to 1.3.1.28
EC 1.1.1.109
Class: Oxidoreductases > Acting on the CH-OH group of donors > With NAD+ or NADP+ as acceptor

Comment
- Transferred entry: 2,3-dihydro-2,3-dihydroxybenzoate dehydrogenase. Now EC 1.3.1.28, 2,3-dihydro-2,3-dihydroxybenzoate dehydrogenase

History
- EC 1.1.1.109 created 1972, deleted 1976
